Transcript level changes of genes whose products function in the polyamine synthesis pathway in S
Early Response of Sulfolobus acidocaldarius to Nutrient Limitation. Lisa F. Bischof, et al. Front Microbiol. 2018;9:3201. PMC6335949, F6

Transcript level changes of genes whose products function in the polyamine synthesis pathway in S. acidocaldarius. Height of Bars next to affected genes depict the respective fold change of transcript levels after 0.5, 1, 1.5, 2, and 4 h. Red indicates reduced transcript levels, green indicates elevated transcript levels, gray indicates basal levels compared to time point 0 h (log2 onefold: lighter colors, log2 twofold and higher: darker colors).
